Organism: Burkholderia cenocepacia (strain ATCC BAA-245 / DSM 16553 / LMG 16656 / NCTC 13227 / J2315 / CF5610) (Burkholderia cepacia (strain J2315))

Sub-pathway: S-adenosyl-L-methionine from L-methionine
Step 1 of 1: S-adenosylmethionine synthase, gene metK (BceJ2315_05060), UniProt B4E800, EC 2.5.1.6
  L-methionine + ATP + H2O = S-adenosyl-L-methionine + phosphate + diphosphate [RHEA:21080]
  Cofactors: Mg(2+), K(+)
  Location: Cytoplasm
  Evidence for the pathway: by sequence model

Pathway: S-adenosyl-L-methionine biosynthesis (amino-acid biosynthesis) in Burkholderia cenocepacia (strain ATCC BAA-245 / DSM 16553 / LMG 16656 / NCTC 13227 / J2315 / CF5610) (Burkholderia cepacia (strain J2315)).
